nicotine degradation III

Organism: Mus musculus
Source: MouseCyc (gene list; steps from MetaCyc)

Identifier: PWY66-221
Pathway class: Nicotine Degradation
Linked pathways: (S)-nicotine -> nicotine degradation IV
Expected taxonomic range: Mammalia

Reaction steps:
1. (S)-nicotine + NADPH => nicotine-Δ1'5'-iminium ion + NADP+ (EC 1.14.14.1; RXN66-61)
2. nicotine-Δ1'5'-iminium ion + dioxygen + H2O => cotinine + hydrogen peroxide (EC 1.2.3.1; RXN66-62)
3. cotinine + NADPH + dioxygen => N'-hydroxymethyl-norcotinine + NADP+ + H2O (EC 1.14.14.1; RXN66-169)
4. N'-hydroxymethyl-norcotinine + NADPH + dioxygen => norcotinine + NADP+ + H2O (EC 1.14.14.1; RXN66-170)
5. norcotinine => 4-oxo-4-(3-pyridyl)-butanamide (RXN66-104)
6. 4-oxo-4-(3-pyridyl)-butanamide => 4-oxo-4-(3-pyridyl)-butanoate (RXN66-105)
7. cotinine + NADPH + dioxygen => 5'-hydroxycotinine + NADP+ + H2O (EC 1.14.14.1; RXN66-163)
   follows step 2
8. 5'-hydroxycotinine => 4-oxo-4-(3-pyridyl)-N-methylbutanamide (RXN66-164)
9. 4-oxo-4-(3-pyridyl)-N-methylbutanamide => 4-oxo-4-(3-pyridyl)-butanoate (RXN66-165)
10. 4-oxo-4-(3-pyridyl)-butanoate => 4-hydroxy-4-(3-pyridyl)-butanoate (EC 1.1; RXN66-141)
   follows step 6
11. 4-hydroxy-4-(3-pyridyl)-butanoate => 4-(3-pyridyl)-3-butenoate (RXN66-142)
12. 4-(3-pyridyl)-3-butenoate => 4-(3-pyridyl)-butanoate (EC 1.1; RXN66-144)
13. 4-(3-pyridyl)-butanoate => 3-pyridylacetate (RXN66-145)
14. cotinine + NADPH + dioxygen => trans-3'-hydroxycotinine + NADP+ + H2O (EC 1.14.14.1; RXN66-161)
   follows step 2
15. trans-3'-hydroxycotinine + UDP-α-D-glucuronate => trans-3-hydroxycotinine-glucuronide + UDP (EC 2.4.1.17; RXN66-162)
16. cotinine + UDP-α-D-glucuronate => cotinine-glucuronide + UDP (EC 2.4.1.17; RXN66-168)
   follows step 2
17. cotinine => cotinine methonium ion (RXN66-167)
   follows step 2
18. cotinine => cotinine N-oxide (RXN66-166)
   follows step 2

Genes (48): Aox1, Ugt1a7c, Ugt1a6a, Ugt1a1, Ugt2b5, Ugt2b35, Ugt2b1, Ugt1a9, Ugt3a1, Ugt3a2, Cyp3a41a, Cyp3a25, Cyp3a16, Cyp3a13, Cyp3a11, Cyp2s1, Cyp2e1, Cyp2b9, Cyp2b19, Cyp2b10, Cyp2a5, Cyp2a4, Cyp2a12, Cyp1a2, Cyp1a1, Cyp19a1, Cyp2d9, Cyp2d26, Cyp2d11, Cyp2d10, Cyp1b1, Cyp2c70, Cyp2c65, Cyp2c23, Cyp2c40, Cyp2c39, Cyp2c38, Cyp2c37, Cyp2c29, Cyp3a41b, Cyp2j6, Cyp2j5, Cyp4a12a, Cyp4b1, Cyp2u1, Cyp2c55, Cyp2c54, Cyp2c50
